OptFlux repository model iCM925: Limonene and pinene degradation
Organism: an organism that the file does not name
2 reactions and 2 genes.

- c2m26dcoa + h2o => 3h26dm5coa in the cytoplasm. C2M26DCOAHL, encoded by Cbei_2230 or Cbei_2231.
- h2o + t2m26dcoa => 3h26dm5coa in the cytoplasm. T2M26DCOAHL, encoded by Cbei_2230 or Cbei_2231.

Genes: Cbei_2230, Cbei_2231